Betamethasone
Homo sapiens, Comparative Toxicogenomics Database, MeSH D001623

Betamethasone results in decreased expression of protein:
- CCL2, VEGFA (PMID 20116850)

Betamethasone results in increased expression of protein:
- CCL3, CCL4 (PMID 20116850)

Betamethasone results in increased activity of protein:
- NR3C1, NR3C2 (PMID 15362971)

Betamethasone affects the expression of mRNA:
- EGR1 (PMID 23461915)

Betamethasone results in increased expression of mRNA:
- FXN (PMID 23418481)

Betamethasone binds to protein:
- NR3C1 (PMID 16507850)

Interactions in context:
- Betamethasone binds to and results in increased activity of AR protein (PMID 25752796)
- Betamethasone inhibits the reaction [cinnamaldehyde results in increased expression of CXCL8 mRNA] (PMID 20090409)
- Betamethasone inhibits the reaction [Trinitrobenzenesulfonic Acid results in increased expression of CXCL8 mRNA] (PMID 20090409)
- Betamethasone results in increased expression of and results in increased activity of HPGD protein (PMID 15680906)
- HSD11B2 protein results in increased metabolism of Betamethasone (PMID 16549198)
- NR3C1 protein alternative form inhibits the reaction [Betamethasone results in increased activity of NR3C1 protein alternative form] (PMID 15755863)

Effects on cell and tissue processes:
- Betamethasone results in decreased apoptotic process, in Epidermis (PMID 11692113)
- Betamethasone results in decreased histamine secretion mediated by immunoglobulin, in Basophils, Cells, Cultured (PMID 6180017)
